Enzyme: GRK4
Organism: Homo sapiens
Modification: phosphorylation
Protein name: G protein-coupled receptor kinase 4

Substrates and sites (the sources may list a subunit or partner of the modifying enzyme):
1. ADRB2: Ser355 [PhosphoSite, phosphoELM]; Ser356 [PhosphoSite, phosphoELM]
2. BDKRB2: Ser366 [HPRD, KEA, PhosphoSite, SIGNOR, phosphoELM; PMID 11517230]; Ser373 [HPRD, KEA, PhosphoSite, SIGNOR, phosphoELM; PMID 11517230]; Ser375 [HPRD, KEA, PhosphoSite, SIGNOR, phosphoELM; PMID 11517230]
3. CCR5: Ser336 [HPRD, PhosphoSite, phosphoELM]; Ser337 [HPRD, PhosphoSite, phosphoELM]; Ser342 [HPRD, PhosphoSite, phosphoELM]; Ser349 [HPRD, PhosphoSite, phosphoELM]
4. CHRM2: Ser232 [PhosphoSite, phosphoELM]; Ser234 [PhosphoSite, phosphoELM]; Ser250 [PhosphoSite, phosphoELM]; Ser251 [PhosphoSite, phosphoELM]; Thr271 [PhosphoSite, phosphoELM]; Ser282 [PhosphoSite, phosphoELM]; Ser283 [PhosphoSite, phosphoELM]; Ser286 [PhosphoSite, phosphoELM]; Thr287 [PhosphoSite, phosphoELM]; Ser288 [PhosphoSite, phosphoELM]; Ser290 [PhosphoSite, phosphoELM]; Ser294 [PhosphoSite, phosphoELM]; Thr302 [PhosphoSite, phosphoELM]; Thr307 [PhosphoSite, phosphoELM]; Ser309 [PhosphoSite, phosphoELM]; Thr310 [PhosphoSite, phosphoELM]; Ser311 [PhosphoSite, phosphoELM]
5. GRK4: Ser10 [PhosphoSite]; Ser139 [PhosphoSite]; Ser244 [PhosphoSite]; Ser249 [PhosphoSite]; Thr256 [PhosphoSite]; Ser419 [PhosphoSite]; Thr426 [PhosphoSite]; Ser430 [PhosphoSite]; Ser485 [PhosphoSite]
6. MC4R: Thr312 [HPRD, PhosphoSite, phosphoELM]; Ser329 [HPRD, PhosphoSite, phosphoELM]; Ser330 [HPRD, PhosphoSite, phosphoELM]